Drug: Enalapril maleate (JP18/USP)
KEGG drug D00621
Also called: Renivace (TN); Vasotec (TN)

[Properties]
Formula: C20H28N2O5. C4H4O4
Exact mass: 492.2108
Mol weight: 492.52

[Efficacy]
Antihypertensive, Vasodilator, Angiotensin-converting enzyme inhibitor

[Diseases]
Hypertension

[Targets]
ACE (CD143)

[Pathways of the targets]
Renin-angiotensin system (hsa04614)

[Class]
Cardiovascular agent
DG01925  Renin-angiotensin system inhibitor
DG01501  Angiotensin-converting enzyme inhibitor
DG03231  Antihypertensive
DG01501  Angiotensin-converting enzyme inhibitor

[Products]
ENALAPRIL MALEATE (A-S Medication Solutions), ENALAPRIL MALEATE (A-S Medication Solutions), ENALAPRIL MALEATE (A-S Medication Solutions), ENALAPRIL MALEATE (A-S Medication Solutions), ENALAPRIL MALEATE (A-S Medication Solutions), ENALAPRIL MALEATE (A-S Medication Solutions), ENALAPRIL MALEATE (A-S Medication Solutions), ENALAPRIL MALEATE (A-S Medication Solutions), ENALAPRIL MALEATE (A-S Medication Solutions), ENALAPRIL MALEATE (Amici Pharma), ENALAPRIL MALEATE (Amneal Pharmaceuticals NY LLC), ENALAPRIL MALEATE (Amneal Pharmaceuticals NY LLC), ENALAPRIL MALEATE (Aurobindo Pharma Limited), ENALAPRIL MALEATE (Bryant Ranch Prepack), ENALAPRIL MALEATE (Bryant Ranch Prepack), ENALAPRIL MALEATE (Bryant Ranch Prepack), ENALAPRIL MALEATE (Bryant Ranch Prepack), ENALAPRIL MALEATE (Bryant Ranch Prepack), ENALAPRIL MALEATE (Bryant Ranch Prepack), ENALAPRIL MALEATE (Bryant Ranch Prepack), ENALAPRIL MALEATE (Bryant Ranch Prepack), ENALAPRIL MALEATE (Bryant Ranch Prepack), ENALAPRIL MALEATE (Bryant Ranch Prepack), ENALAPRIL MALEATE (Bryant Ranch Prepack), ENALAPRIL MALEATE (Bryant Ranch Prepack), ENALAPRIL MALEATE (Chartwell RX), ENALAPRIL MALEATE (Coupler LLC), ENALAPRIL MALEATE (DirectRx), ENALAPRIL MALEATE (Golden State Medical Supply), ENALAPRIL MALEATE (Golden State Medical Supply), ENALAPRIL MALEATE (Heritage Pharmaceuticals Inc. d/b/a Avet Pharmaceuticals), ENALAPRIL MALEATE (Legacy Pharmaceutical Packaging), ENALAPRIL MALEATE (Legacy Pharmaceutical Packaging), ENALAPRIL MALEATE (Major Pharmaceuticals), ENALAPRIL MALEATE (Northstar RxLLC), ENALAPRIL MALEATE (Northwind Pharmaceuticals), ENALAPRIL MALEATE (Northwind Pharmaceuticals), ENALAPRIL MALEATE (Northwind Pharmaceuticals), ENALAPRIL MALEATE (Northwind Pharmaceuticals), ENALAPRIL MALEATE (Northwind Pharmaceuticals), ENALAPRIL MALEATE (NuCare Pharmaceuticals), ENALAPRIL MALEATE (NuCare Pharmaceuticals), ENALAPRIL MALEATE (NuCare Pharmaceuticals), ENALAPRIL MALEATE (NuCare Pharmaceuticals), ENALAPRIL MALEATE (NuCare Pharmaceuticals), ENALAPRIL MALEATE (OCEANSIDE PHARMACEUTICALS), ENALAPRIL MALEATE (PD-Rx Pharmaceuticals), ENALAPRIL MALEATE (PD-Rx Pharmaceuticals), ENALAPRIL MALEATE (Preferred Pharmaceuicals), ENALAPRIL MALEATE (Preferred Pharmaceuticals), ENALAPRIL MALEATE (Preferred Pharmaceuticals), ENALAPRIL MALEATE (Preferred Pharmaceuticals), ENALAPRIL MALEATE (Proficient Rx LP), ENALAPRIL MALEATE (Proficient Rx LP), ENALAPRIL MALEATE (Proficient Rx LP), ENALAPRIL MALEATE (Proficient Rx LP), ENALAPRIL MALEATE (REMEDYREPACK), ENALAPRIL MALEATE (REMEDYREPACK), ENALAPRIL MALEATE (REMEDYREPACK), ENALAPRIL MALEATE (REMEDYREPACK), ENALAPRIL MALEATE (REMEDYREPACK), ENALAPRIL MALEATE (REMEDYREPACK), ENALAPRIL MALEATE (REMEDYREPACK), ENALAPRIL MALEATE (REMEDYREPACK), ENALAPRIL MALEATE (Rising Pharma Holdings), ENALAPRIL MALEATE (ST. MARY'S MEDICAL PARK PHARMACY), ENALAPRIL MALEATE (ScieGen Pharmaceuticals), ENALAPRIL MALEATE (Solco Healthcare US), ENALAPRIL MALEATE (St Mary's Medical Park Pharmacy), ENALAPRIL MALEATE (St Marys Medical Park Pharmacy), ENALAPRIL MALEATE (St. Mary's Medical Park Pharmacy), ENALAPRIL MALEATE (Taro Pharmaceuticals U.S.A.), ENALAPRIL MALEATE ORAL SOLUTION (Ascend Laboratories), ENALAPRIL MALEATE ORAL SOLUTION (Bionpharma), ENALAPRIL MALEATE ORAL SOLUTION (Camber Pharmaceuticals), ENALAPRIL MALEATE ORAL SOLUTION (NorthStar RxLLC)

[Classification]
Anatomical Therapeutic Chemical (ATC) classification > C CARDIOVASCULAR SYSTEM > C09 AGENTS ACTING ON THE RENIN-ANGIOTENSIN SYSTEM > C09A ACE INHIBITORS, PLAIN > C09AA ACE inhibitors, plain > C09AA02 Enalapril
USP drug classification > Cardiovascular Agents > Angiotensin-converting Enzyme (ACE) Inhibitors > Enalapril
Therapeutic category of drugs in Japan > 2  Agents affecting individual organs > 21  Cardiovascular agents > 214  Antihypertensives > 2144  Angiotensin converting enzyme inhibitors
Therapeutic category of drugs in Japan > 2  Agents affecting individual organs > 21  Cardiovascular agents > 217  Vasodilators > 2179  Others
Drug groups > Cardiovascular agent > DG01925  Renin-angiotensin system inhibitor > DG01501  Angiotensin-converting enzyme inhibitor > DG00335  Enalapril
Drug groups > Cardiovascular agent > DG03231  Antihypertensive > DG01501  Angiotensin-converting enzyme inhibitor > DG00335  Enalapril
Drug classes > Cardiovascular agent > DG01501  Angiotensin-converting enzyme inhibitor
Drug classes > Cardiovascular agent > DG03231  Antihypertensive
Target-based classification of drugs > Peptidases and inhibitors > Metallo peptidases > Family M2 > ACE (CD143)
Drugs listed in the Japanese Pharmacopoeia > Chemicals
New drug approvals in Europe [br08329.html] > European public assessment reports (EPAR) authorised medicine

[Comment]
Active form of prodrug: Enalaprilat
Therapeutic category: 2144 2179
ATC code: C09AA02
Chemical structure group: DG00335
Product (DG00335): D00621<JP/US>
Product (mixture): D10277<US>

[Cross-references]
CAS: 76095-16-4
PubChem: 7847687
LigandBox: D00621
NIKKAJI: J321.559H
